BioModels BIOMD0000000370: Vinod2011_MitoticExit

Organism: Saccharomyces cerevisiae
Publication: PMID 21288956
Annotated as: GO:0000278

This model is from the article:
Computational modelling of mitotic exit in budding yeast: the role of separase and Cdc14 endocycles
Vinod PK, Freire P, Rattani A, Ciliberto A, Uhlmann F, Novak B. J R Soc Interface. 2011 Aug 7;8(61):1128-41. Epub 2011 Feb 2. 21288956 ,
Abstract:
The operating principles of complex regulatory networks are best understood with the help of mathematical modelling rather than by intuitive reasoning. Hereby, we study the dynamics of the mitotic exit (ME) control system in budding yeast by further developing the Queralt's model. A comprehensive systems view of the network regulating ME is provided based on classical experiments in the literature. In this picture, Cdc20-APC is a critical node controlling both cyclin (Clb2 and Clb5) and phosphatase (Cdc14) branches of the regulatory network. On the basis of experimental situations ranging from single to quintuple mutants, the kinetic parameters of the network are estimated. Numerical analysis of the model quantifies the dependence of ME control on the proteolytic and non-proteolytic functions of separase. We show that the requirement of the non-proteolytic function of separase for ME depends on cyclin-dependent kinase activity. The model is also used for the systematic analysis of the recently discovered Cdc14 endocycles. The significance of Cdc14 endocycles in eukaryotic cell cycle control is discussed as well.

Compartments: cell (size 1) GO:0005623

Species
- Clb2T: symbol Clb2T_1; initial 0.999107; UniProt P24869 CLB2
- Clb5T: symbol Clb5T_1; initial 0.201977; UniProt P30283 CLB5
- Cln: symbol Cln_1; initial 0.04079; UniProt P20438 CLN2
- Cdc20: symbol Cdc20_1; initial 0; UniProt P26309 CDC20
- Cdh1: symbol Cdh1_1; initial 0; UniProt P53197 CDH1
- Sic1T: symbol Sic1T_1; initial 0.001683; UniProt P38634 SIC1
- Trim2: symbol Trim2_1; initial 0.00145; UniProt P00546 CDC28; UniProt P24869 CLB2; UniProt P38634 SIC1
- Trim5: symbol Trim5_1; initial 0; UniProt P00546 CDC28; UniProt P30283 CLB5; UniProt P38634 SIC1
- Swi5: symbol Swi5_1; initial 0; UniProt P08153 SWI5
- Mcm: symbol Mcm_1; initial 0.996743; UniProt Q08887 NDD1; UniProt P41813 FKH2; UniProt P11746 MCM1
- MBF: symbol MBF_1; initial 0.001977; UniProt O14467 MBF1
- Pds1T: symbol Pds1T_1; initial 0.601977; UniProt P40316 PDS1
- Esp1T: symbol Esp1T_1; initial 0.25; UniProt Q03018 ESP1
- PoloT: symbol PoloT_1; initial 1; UniProt P32562 CDC5
- Polo: symbol Polo_1; initial 1; UniProt P32562 CDC5
- Net1dep: symbol Net1dep_1; initial 0.0119; UniProt P47035 NET1
- Net1pp: symbol Net1pp_1; initial 0.0119; UniProt P47035 NET1; KEGG C00562
- RENT: symbol RENT_1; initial 0.483; UniProt Q00684 CDC14; UniProt P47035 NET1
- RENTp: symbol RENTp_1; initial 0.014; KEGG C00562; UniProt Q00684 CDC14; UniProt P47035 NET1
- Cdc14n: symbol Cdc14n_1; initial 0.00214; UniProt Q00684 CDC14
- Tem1: symbol Tem1_1; initial 1; UniProt P38987 TEM1
- Cdc15: symbol Cdc15_1; initial 0.933; UniProt P27636 CDC15
- MEN: symbol MEN_1; initial 0; UniProt P27636 CDC15; UniProt P38987 TEM1
- Clb2: symbol Clb2_2; UniProt P24869 CLB2
- Clb5: symbol Clb5_1; UniProt P30283 CLB5
- Sic1: symbol Sic1_1; UniProt P38634 SIC1
- Pds1: symbol Pds1_1; UniProt P40316 PDS1
- Esp1b: symbol Esp1b_1; initial 0.24857; UniProt Q03018 ESP1
- Esp1: symbol Esp1_1; UniProt Q03018 ESP1
- Net1p: symbol Net1p_1; initial 0.013; UniProt P47035 NET1
- Net1: symbol Net1_2; UniProt P47035 NET1
- Cdc14c: symbol Cdc14c_1; UniProt Q00684 CDC14

Rules and equations
- Clb2_2 = Clb2T_1 + Clb2nd_1 - Trim2_1
- Clb5_1 = Clb5T_1 - Trim5_1
- Sic1_1 = Sic1T_1 - Trim2_1 - Trim5_1
- Pds1_1 = Pds1T_1 - Esp1b_1
- Esp1_1 = Esp1T_1 - Esp1b_1
- Net1_2 = Net1T_1 - Net1p_1 - RENT_1 - Net1pp_1
- Cdc14c_1 = Cdc14T_1 - Cdc14n_1 - RENT_1
- PP_1 = PPT_1 * (1 + kpp_1 * ki_1 * Esp1_1) / (1 + ki_1 + Esp1_1)
- V2_1 = kdclb2_1 + kdclb2_2 * Cdc20_1 + kdclb2_3 * Cdh1_1
- V6_1 = kdclb5_1 + kdclb5_2 * Cdc20_1
- Vdsic_1 = kdsic_3 + kdsic_1 * Clb5_1 + kdsic_2 * Clb2_2 + kdsic_4 * Cln_1
- Vacdh_1 = kdcdh_1 * Cdc14n_1 + kdcdh_2 * Cdc14c_1
- Vicdh_1 = kpcdh_1 + kpcdh_2 * Clb2_2 + kpcdh_3 * Clb5_1
- Vaswi_1 = kaswi_1 * Cdc14n_1 + kaswi_2 * Cdc14c_1
- Viswi_1 = kiswi_1 + kiswi_2 * Clb2_2 + kiswi_3 * Clb5_1
- Vd_1 = (kd_2 * PP_1 + kd_1 * Cdc14n_1) / (Jnet_1 + Net1T_1 - Net1dep_1)
- Vp_1 = (kp_3 * Clb2_2 + kp_4 * MEN_1) / (Jnet_1 + Net1dep_1)
- Vexp_1 = kexp_1 + kexp_2 * MEN_1
- d(Clb2T_1)/dt = ksclb2_1 + ksclb2_2 * Mcm_1 - V2_1 * Clb2T_1
- d(Clb5T_1)/dt = ksclb5_2 + ksclb5_1 * MBF_1 - V6_1 * Clb5T_1
- d(Cln_1)/dt = kscln_2 + kscln_1 * MBF_1 - kdcln_1 * Cln_1
- d(Cdc20_1)/dt = ks20_2 + ks20_1 * Mcm_1 - (kd20_1 + kd20_2 * Cdh1_1) * Cdc20_1
- d(Cdh1_1)/dt = Vacdh_1 * (1 - Cdh1_1) / (Jcdh_1 + 1 - Cdh1_1) - Vicdh_1 * Cdh1_1 / (Jcdh_1 + Cdh1_1)
- d(Sic1T_1)/dt = kssic_2 + kssic_1 * Swi5_1 - Vdsic_1 * Sic1T_1
- d(Trim2_1)/dt = kasic2_1 * Clb2_2 * Sic1_1 - (kdsic2_1 + V2_1 + Vdsic_1) * Trim2_1
- d(Trim5_1)/dt = kasic5_1 * Clb5_1 * Sic1_1 - (kdsic5_1 + V6_1 + Vdsic_1) * Trim5_1
- d(Swi5_1)/dt = Vaswi_1 * (Swi5T_1 - Swi5_1) / (Jswi_1 + Swi5T_1 - Swi5_1) - Viswi_1 * Swi5_1 / (Jswi_1 + Swi5_1)
- d(Mcm_1)/dt = (ksmcm_3 + ksmcm_1 * Clb2_2) * (1 - Mcm_1) / (Jmcm_1 + 1 - Mcm_1) - kdmcm_1 * Mcm_1 / (Jmcm_1 + Mcm_1)
- d(MBF_1)/dt = kambf_1 * (1 - MBF_1) / (Jmbf_1 + 1 - MBF_1) - (kimbf_1 * Clb2_2 + kimbf_3 * Clb5_1) * MBF_1 / (Jmbf_1 + MBF_1)
- d(Pds1T_1)/dt = kspds_2 + kspds_1 * MBF_1 - (kdpds_1 + kdpds_2 * Cdc20_1) * Pds1T_1
- d(Esp1T_1)/dt = ksesp_1 - kdesp_1 * Esp1T_1
- d(Esp1b_1)/dt = lapds_1 * Pds1_1 * Esp1_1 - (ldpds_1 + kdesp_1 + kdpds_1 + kdpds_2 * Cdc20_1) * Esp1b_1
- d(PoloT_1)/dt = kspolo_2 + kspolo_1 * Mcm_1 - (kdpolo_1 + kdpolo_2 * Cdh1_1) * PoloT_1
- d(Polo_1)/dt = (kapolo_1 + kapolo_2 * Clb2_2) * (PoloT_1 - Polo_1) / (Jpolo_1 + PoloT_1 - Polo_1) - kipolo_1 * Polo_1 / (Jpolo_1 + Polo_1) - (kdpolo_1 + kdpolo_2 * Cdh1_1) * Polo_1
- d(Net1dep_1)/dt = Vd_1 * (Net1T_1 - Net1dep_1) - Vp_1 * Net1dep_1
- d(Net1pp_1)/dt = kp_1 * Polo_1 * (Net1T_1 - Net1dep_1 - Net1pp_1) - Vd_1 * Net1pp_1
- d(RENT_1)/dt = lanet_1 * (Net1T_1 - Net1pp_1 - RENT_1) * Cdc14n_1 - ldnet_1 * RENT_1 - kp_1 * Polo_1 * RENTp_1
- d(RENTp_1)/dt = Vp_1 * (RENT_1 - RENTp_1) - Vd_1 * RENTp_1 + lanet_1 * (Net1T_1 - Net1dep_1 - Net1pp_1 - RENTp_1) * Cdc14n_1 - ldnet_1 * RENTp_1 - kp_1 * Polo_1 * RENTp_1
- d(Cdc14n_1)/dt = kp_1 * Polo_1 * RENTp_1 - lanet_1 * (Net1T_1 - Net1pp_1 - RENT_1) * Cdc14n_1 + ldnet_1 * RENT_1 - Vexp_1 * Cdc14n_1 + kimp_1 * Cdc14c_1
- d(Tem1_1)/dt = (katem_1 + katem_2 * Polo_1) * (1 - Tem1_1) / (Jtem1_1 + 1 - Tem1_1) - (kitem_3 + kitem_2 / (1 + kitem_1 * Esp1_1)) / (Jtem1_1 + Tem1_1) * Tem1_1
- d(Cdc15_1)/dt = (kac15_1 + kac15_2 * Cdc14c_1) * (1 - Cdc15_1) / (Jcdc15_1 + 1 - Cdc15_1) - (kic15_1 + kic15_2 * Clb2_2) * Cdc15_1 / (Jcdc15_1 + Cdc15_1)
- d(MEN_1)/dt = lamen_1 * (Tem1_1 - MEN_1) * (Cdc15_1 - MEN_1) - ldmen_1 * MEN_1 - (kitem_3 + kitem_2 / (1 + kitem_3 * Esp1_1)) / (Jtem1_1 + Tem1_1) * MEN_1 - (kic15_1 + kic15_2 * Clb2_2) / (Jcdc15_1 + Cdc15_1) * MEN_1

Parameters
PPT_1 (PPT) = 1; kpp_1 (kpp) = 0.1; ki_1 (ki) = 40; kdclb2_1 (kdclb2) = 0.02; kdclb2_2 (kdclb2') = 0.1; kdclb2_3 (kdclb2'') = 0.4; kdclb5_1 (kdclb5) = 0.01; kdclb5_2 (kdclb5') = 1; kdsic_1 (kdsic') = 2; kdsic_2 (kdsic") = 2; kdsic_3 (kdsic) = 0.04; kdsic_4 (kdsic''') = 1.5
kdcdh_1 (kdcdh) = 0.03; kdcdh_2 (kdcdh') = 0.3; kpcdh_1 (kpcdh) = 0.001; kpcdh_2 (kpcdh') = 0.04; kpcdh_3 (kpcdh'') = 0.75; kaswi_1 (kaswi) = 0.2; kaswi_2 (kaswi') = 1; kiswi_1 (kiswi) = 0.01; kiswi_2 (kiswi') = 0.5; kiswi_3 (kiswi'') = 0.75; kd_1 (kd') = 0.1; kd_2 (kd) = 0.45
Jnet_1 (Jnet) = 0.05; Net1T_1 (Net1T) = 1; kp_3 (kp'') = 0.2; kp_4 (kp''') = 3; kexp_1 (kexp) = 0.01; kexp_2 (kexp') = 20; ksclb2_1 (ksclb2) = 0.015; ksclb2_2 (ksclb2') = 0.005; ksclb5_1 (ksclb5') = 0.01; ksclb5_2 (ksclb5) = 0.002; kscln_1 (kscln') = 0.1; kscln_2 (kscln) = 0.01
kdcln_1 (kdcln) = 0.25; ks20_1 (ks20') = 0.05; ks20_2 (ks20) = 0.001; kd20_1 (kd20) = 0.1; kd20_2 (kd20') = 1; Jcdh_1 (Jcdh) = 0.01; kssic_1 (kssic') = 0.2; kssic_2 (kssic) = 0.004; kasic2_1 (kasic2) = 40; kdsic2_1 (kdsic2) = 0.1; kasic5_1 (kasic5) = 10; kdsic5_1 (kdsic5) = 0.1
Jswi_1 (Jswi) = 0.1; ksmcm_1 (ksmcm') = 1; ksmcm_3 (ksmcm) = 0.01; kdmcm_1 (kdmcm) = 0.25; Jmcm_1 (Jmcm) = 0.01; Jmbf_1 (Jmbf) = 0.01; kambf_1 (kambf) = 0.1; kimbf_1 (kimbf') = 0.5; kimbf_2 (kimbf) = 0; kimbf_3 (kimbf'') = 0.5; kspds_1 (kspds') = 0.01; kspds_2 (kspds) = 0.006
kdpds_1 (kdpds) = 0.01; kdpds_2 (kdpds') = 2; ksesp_1 (ksesp) = 0.001; kdesp_1 (kdesp) = 0.004; lapds_1 (lapds) = 500; ldpds_1 (ldpds) = 1; kspolo_1 (kspolo') = 0.05; kspolo_2 (kspolo) = 0.001; kdpolo_1 (kdpolo) = 0.05; kdpolo_2 (kdpolo') = 0.5; Jpolo_1 (Jpolo) = 0.1; kapolo_1 (kapolo) = 0
kapolo_2 (kapolo') = 1; kipolo_1 (kipolo) = 0.1; kp_1 (kp') = 2; lanet_1 (lanet) = 500; ldnet_1 (ldnet) = 1; kimp_1 (kimp) = 1; Jtem1_1 (Jtem1) = 0.005; katem_1 (katem) = 0; katem_2 (katem') = 0.6; kitem_1 (kitem'') = 20; kitem_2 (kitem') = 1; kitem_3 (kitem) = 0.1
Jcdc15_1 (Jcdc15) = 1; kac15_1 (kac15) = 0.03; kac15_2 (kac15') = 0.5; kic15_1 (kic15) = 0.03; kic15_2 (kic15') = 0.2; lamen_1 (lamen) = 100; ldmen_1 (ldmen) = 0.1; Cdc14T_1 (Cdc14T) = 0.5; Clb2nd_1 (Clb2nd) = 0; Swi5T_1 (Swi5T) = 1